tempo carboxylic acid
Bos taurus, Comparative Toxicogenomics Database, MeSH C048737

Effects on cell and tissue processes:
- tempo carboxylic acid inhibits the reaction [MPO protein results in increased reactive nitrogen species metabolic process], in Aorta, Endothelial Cells, Cells, Cultured (PMID 34085520)
- tempo carboxylic acid inhibits the reaction [[MPO protein results in increased reactive nitrogen species metabolic process] which results in increased abundance of 3-nitrotyrosine], in Aorta, Endothelial Cells, Cells, Cultured (PMID 34085520)
